Pathway: L-methionine biosynthesis via de novo pathway
Organism: Saccharolobus islandicus (strain M.16.4 / Kamchatka #3) (Sulfolobus islandicus)

Class: Amino-acid biosynthesis

Member: Methionine synthase, gene metE (M164_1743), UniProt C4KID3, EC 2.1.1.-
  Cofactors: Zn(2+)
  Function: Catalyzes the transfer of a methyl group to L-homocysteine resulting in methionine formation. The physiological methyl donor is unknown.
  Evidence for the pathway: by sequence model
